One subsystem of Irani2015 - Genome-scale metabolic model of P.pastoris N-glycosylation (BioModels BIOMD0000001096), a genome-scale metabolic model of Komagataella pastoris: 32 reactions and 39 genes.

reaction | equation | compartment | EC | gene rule | PMID
Ethanol:NAD+ oxidoreductase | NAD+_C21H27N7O14P2 + Ethanol_C2H6O ⇌ H+_H + NADH_C21H29N7O14P2 + Acetaldehyde_C2H4O | mitochondrion | - | PAS_chr2-1_0472 | -
Acetaldehyde:NAD+ oxidoreductase | NAD+_C21H27N7O14P2 + H2O_H2O + Acetaldehyde_C2H4O → H+_H + NADH_C21H29N7O14P2 + Acetate_C2H4O2 | mitochondrion | - | (PAS_chr3_0987) or (PAS_chr4_0043) or (PAS_chr4_0470) or (PAS_chr2-1_0506) | -
(S)-malate:NAD+ oxidoreductase (decarboxylating) | NAD+_C21H27N7O14P2 + (S)-Malate_C4H6O5 → Pyruvate_C3H4O3 + H+_H + CO2_CO2 + NADH_C21H29N7O14P2 | mitochondrion | - | PAS_chr3_0181 | -
pyruvate:thiamin diphosphate acetaldehydetransferase | Pyruvate_C3H4O3 + Thiamin diphosphate_C12H19N4O7P2S → 2-(alpha-Hydroxyethyl)thiamine diphosphate_C14H23N4O8P2S + CO2_CO2 | mitochondrion | - | PAS_chr1-1_0050 and PAS_chr1-1_0202 and PAS_chr1-4_0593 and PAS_chr2-2_0294 | -
pyruvate dehydrogenase (acetyl-transferring) | 2-(alpha-Hydroxyethyl)thiamine diphosphate_C14H23N4O8P2S + Enzyme N6-(lipoyl)lysine_C8H14NOS2R → Thiamin diphosphate_C12H19N4O7P2S + [Dihydrolipoyllysine-residue acetyltransferase] S-acetyldihydrolipoyllysine_C10H18NO2S2R | mitochondrion | - | PAS_chr1-1_0050 and PAS_chr1-1_0202 and PAS_chr1-4_0593 and PAS_chr2-2_0294 | -
acetyl-CoA:enzyme N6-(dihydrolipoyl)lysine S-acetyltransferase | [Dihydrolipoyllysine-residue acetyltransferase] S-acetyldihydrolipoyllysine_C10H18NO2S2R + CoA_C21H36N7O16P3S → Acetyl-CoA_C23H38N7O17P3S + Enzyme N6-(dihydrolipoyl)lysine_C8H16NOS2R | mitochondrion | - | PAS_chr1-1_0050 and PAS_chr1-1_0202 and PAS_chr1-4_0593 and PAS_chr2-2_0294 | -
acetyl-CoA:2-oxoglutarate C-acetyltransferase | Acetyl-CoA_C23H38N7O17P3S + H2O_H2O + 2-Oxoglutarate_C5H6O5 → CoA_C21H36N7O16P3S + Homocitrate_C7H10O7 | mitochondrion | - | (PAS_chr1-4_0421) or (PAS_chr1-1_0313) | -
Acetyl-CoA:carnitine O-acetyltransferase | CoA_C21H36N7O16P3S + O-Acetylcarnitine_C9H17NO4 → Acetyl-CoA_C23H38N7O17P3S + Carnitine_C7H16NO3 | mitochondrion | - | PAS_chr2-2_0355 | -
Acetyl-CoA:carbon-dioxide ligase (ADP-forming) | CO2_CO2 + Acetyl-CoA_C23H38N7O17P3S + ATP_C10H16N5O13P3 → ADP_C10H15N5O10P2 + Orthophosphate_H3O4P + Malonyl-CoA_C24H38N7O19P3S | mitochondrion | - | - | -
pyruvate:pyruvate acetaldehydetransferase (decarboxylating); | 2 Pyruvate_C3H4O3 → CO2_CO2 + 2-Acetolactate_C5H8O4 | mitochondrion | - | PAS_chr2-1_0864 and PAS_chr4_0228 | -
(S)-Lactate:ferricytochrome-c 2-oxidoreductase | (S)-Lactate_C3H6O3 [cytosol] + 2 Ferricytochrome c_C42H44FeN8O8S2R4 [mitochondrion] → 2 H+_H [cytosol] + Pyruvate_C3H4O3 [cytosol] + 2 Ferrocytochrome c_C42H44FeN8O8S2R4 [mitochondrion] | several | - | (PAS_chr4_0272) or (PAS_chr4_0018) | -
Ethanol:NAD+ oxidoreductase | NAD+_C21H27N7O14P2 + Ethanol_C2H6O ⇌ NADH_C21H29N7O14P2 + H+_H + Acetaldehyde_C2H4O | cytosol | - | (PAS_chr3_0006) or (PAS_chr1-1_0357) or (PAS_chr4_0576) | -
Lactaldehyde:NAD+ 1-oxidoreductase | NADH_C21H29N7O14P2 + H+_H + Methylglyoxal_C3H4O2 → NAD+_C21H27N7O14P2 + Lactaldehyde_C3H6O2 | cytosol | - | PAS_chr3_0744 | -
(S)-malate:NAD+ oxidoreductase (decarboxylating) | NAD+_C21H27N7O14P2 + (S)-Malate_C4H6O5 ⇌ NADH_C21H29N7O14P2 + H+_H + Pyruvate_C3H4O3 + CO2_CO2 | cytosol | - | PAS_chr3_0181 | -
2-oxo-acid carboxy-lyase (aldehyde-forming) | Pyruvate_C3H4O3 ⇌ CO2_CO2 + Acetaldehyde_C2H4O | cytosol | - | (PAS_chr3_0188) or (PAS_chr1-1_0394) | -
Pyruvate:carbon-dioxide ligase (ADP-forming) | ATP_C10H16N5O13P3 + Pyruvate_C3H4O3 + CO2_CO2 → ADP_C10H15N5O10P2 + Orthophosphate_H3O4P + Oxaloacetate_C4H4O5 | cytosol | - | PAS_chr2-2_0024 | -
ATP:oxaloacetate carboxy-lyase | ATP_C10H16N5O13P3 + Oxaloacetate_C4H4O5 → ADP_C10H15N5O10P2 + Phosphoenolpyruvate_C3H5O6P + CO2_CO2 | cytosol | - | PAS_FragB_0061 | -
Acetyl-CoA:carbon-dioxide ligase (ADP-forming) | ATP_C10H16N5O13P3 + Acetyl-CoA_C23H38N7O17P3S + CO2_CO2 → ADP_C10H15N5O10P2 + Orthophosphate_H3O4P + Malonyl-CoA_C24H38N7O19P3S | cytosol | - | PAS_chr1-4_0249 | -
Acetaldehyde:NAD+ oxidoreductase | H2O_H2O + NAD+_C21H27N7O14P2 + Acetaldehyde_C2H4O → NADH_C21H29N7O14P2 + H+_H + Acetate_C2H4O2 | cytosol | - | PAS_chr2-1_0453 | -
Acetate:CoA ligase (AMP-forming) | ATP_C10H16N5O13P3 + CoA_C21H36N7O16P3S + Acetate_C2H4O2 → Diphosphate_H4O7P2 + Acetyl-CoA_C23H38N7O17P3S + AMP_C10H14N5O7P | cytosol | - | (PAS_chr3_0403) or (PAS_chr2-1_0767) | -
acetyl-CoA:3-methyl-2-oxobutanoate C-acetyltransferase | H2O_H2O + Acetyl-CoA_C23H38N7O17P3S + 3-Methyl-2-oxobutanoic acid_C5H8O3 → CoA_C21H36N7O16P3S + (2S)-2-Isopropylmalate_C7H12O5 | cytosol | - | PAS_chr2-1_0415 | -
Acetyl-CoA:carnitine O-acetyltransferase | CoA_C21H36N7O16P3S + O-Acetylcarnitine_C9H17NO4 → Acetyl-CoA_C23H38N7O17P3S + Carnitine_C7H16NO3 | cytosol | - | (PAS_chr1-4_0074) or (PAS_chr3_0761) | -
acetyl-CoA:glyoxylate C-acetyltransferase (thioester-hydrolysing, | H2O_H2O + Acetyl-CoA_C23H38N7O17P3S + Glyoxylate_C2H2O3 → CoA_C21H36N7O16P3S + (S)-Malate_C4H6O5 | cytosol | - | PAS_chr4_0191 | -
Acetyl-CoA:acetyl-CoA C-acetyltransferase | CoA_C21H36N7O16P3S + Acetoacetyl-CoA_C25H40N7O18P3S → 2 Acetyl-CoA_C23H38N7O17P3S | cytosol | - | PAS_chr1-4_0304 | -
Acetyl-CoA hydrolase | H2O_H2O + Acetyl-CoA_C23H38N7O17P3S → CoA_C21H36N7O16P3S + Acetate_C2H4O2 | cytosol | - | PAS_chr3_0253 | -
(S)-Lactate:ferricytochrome-c 2-oxidoreductase | 2 Ferricytochrome c_C42H44FeN8O8S2R4 + (S)-Lactate_C3H6O3 → 2 Ferrocytochrome c_C42H44FeN8O8S2R4 + Pyruvate_C3H4O3 + 2 H+_H | mitochondrion | - | (PAS_chr3_0674) or (PAS_chr3_1021) | -
(S)-Lactate:ferricytochrome-c 2-oxidoreductase | 2 Ferricytochrome c_C42H44FeN8O8S2R4 + (R)-Lactate_C3H6O3 → 2 Ferrocytochrome c_C42H44FeN8O8S2R4 + Pyruvate_C3H4O3 + 2 H+_H | mitochondrion | - | (PAS_chr3_0674) or (PAS_chr3_1021) | -
(R)-S-Lactoylglutathione hydrolase | H2O_H2O + (R)-S-Lactoylglutathione_C13H21N3O8S → (R)-Lactate_C3H6O3 + Glutathione_C10H17N3O6S | cytosol | - | PAS_chr3_0783 | -
(S)-Lactate:ferricytochrome-c 2-oxidoreductase | 2 Ferricytochrome c_C42H44FeN8O8S2R4 [mitochondrion] + (R)-Lactate_C3H6O3 [cytosol] → 2 H+_H [cytosol] + Pyruvate_C3H4O3 [cytosol] + 2 Ferrocytochrome c_C42H44FeN8O8S2R4 [mitochondrion] | several | - | (PAS_chr4_0272) or (PAS_chr4_0018) | -
(R)-S-Lactoylglutathione methylglyoxal-lyase (isomerizing) | (R)-S-Lactoylglutathione_C13H21N3O8S ⇌ Glutathione_C10H17N3O6S + Methylglyoxal_C3H4O2 | cytosol | - | PAS_chr4_0842 | -
Acetyl-CoA:acetyl-CoA C-acetyltransferase | CoA_C21H36N7O16P3S + Acetoacetyl-CoA_C25H40N7O18P3S → 2 Acetyl-CoA_C23H38N7O17P3S | peroxisome | - | - | -
acetyl-CoA:glyoxylate C-acetyltransferase (thioester-hydrolysing, | Acetyl-CoA_C23H38N7O17P3S + H2O_H2O + Glyoxylate_C2H2O3 → (S)-Malate_C4H6O5 + CoA_C21H36N7O16P3S | peroxisome | - | PAS_chr4_0191 | -

Genes: PAS_chr2-1_0472, PAS_chr3_0006, PAS_chr1-1_0357, PAS_chr4_0576, PAS_chr3_0744, PAS_chr3_0181, PAS_chr4_0272, PAS_chr4_0018, PAS_chr3_0674, PAS_chr3_1021, PAS_chr3_0987, PAS_chr4_0043, PAS_chr4_0470, PAS_chr2-1_0506, PAS_chr2-1_0453, PAS_chr1-1_0050, PAS_chr1-1_0202, PAS_chr1-4_0593, PAS_chr2-2_0294, PAS_chr2-1_0864, PAS_chr4_0228, PAS_chr2-2_0355, PAS_chr1-4_0074, PAS_chr3_0761, PAS_chr1-4_0304, PAS_chr2-1_0415, PAS_chr1-4_0421, PAS_chr1-1_0313, PAS_chr4_0191, PAS_chr3_0253, PAS_chr3_0783, PAS_chr3_0188, PAS_chr1-1_0394, PAS_FragB_0061, PAS_chr4_0842, PAS_chr3_0403, PAS_chr2-1_0767, PAS_chr2-2_0024, PAS_chr1-4_0249

Subsystem: Pyruvate metabolism